fumigaclavine C
Mus musculus, Comparative Toxicogenomics Database, MeSH C492995

Fumigaclavine C results in decreased expression of mRNA:
- Ifng, Il12a, Il1b, Il2, Mmp9, Tnf (PMID 16023606)

Fumigaclavine C results in decreased expression of protein:
- Ifng, Il2 (PMID 16023606)

Fumigaclavine C results in decreased activity of protein:
- Mmp9 (PMID 16023606)
